The Phage Shock Protein (Psp) Family (TC 9.B.100)

Transporter Classification Database family. Class 9: Incompletely Characterized Transport Systems; subclass 9.B: Putative transport proteins.

The phage shock protein (Psp) system is induced by extracytoplasmic stress and thought to be important for the maintenance of the proton motive force. Karlinsey et al. (2010) investigated the contribution of PspA to Salmonella virulence. A pspA deletion mutation attenuates virulence of Salmonella enterica serovar Typhimurium following intraperitoneal inoculation of C3H/HeN (Ity(r) ) mice. PspA was found to be specifically required for virulence in mice expressing the natural resistance-associated macrophage protein 1 (Nramp1) (Slc11a1) divalent metal transporter, which restricts microbial growth by limiting the availability of essential divalent metals within the phagosome. Salmonella competes with Nramp1 by expressing multiple metal uptake systems including the Nramp-homologue MntH, the ABC transporter SitABCD and the ZIP family transporter ZupT. PspA was found to facilitate Mn2+ transport by MntH and SitABCD, as well as Zn2+ and Mn2+ transport by ZupT. In vitro uptake of (54) Mn2+ by MntH and ZupT was reduced in the absence of PspA. Transport-deficient mutants exhibit reduced viability in the absence of PspA when grown under metal-limited conditions. Moreover, the ZupT transporter is required for Salmonella enterica virulence in Nramp1-expressing mice. Karlinsey et al. (2010) propose that PspA promotes Salmonella virulence by maintaining proton motive force, which is required for the function of multiple transporters mediating bacterial divalent metal acquisition during infection.